N(2)-dimethylguanosine in tRNA + 2 2-oxoglutarate + 2 O2 = guanosine in tRNA + 2 formaldehyde + 2 succinate + 2 CO2
Rhea reaction RHEA:85431

Left side:
- N(2)-dimethylguanosine in tRNA: GENERIC:20579; reactive part N(2)-dimethylguanosine 5'-phosphate residue (CHEBI:74513)
- 2 x 2-oxoglutarate [2-oxoglutarate(2−)]: CHEBI:16810; formula C5H4O5, charge -2; SMILES O=C([O-])CCC(=O)C(=O)[O-]
- 2 x O2 [dioxygen]: CHEBI:15379; formula O2, charge 0; SMILES O=O
Right side:
- guanosine in tRNA: GENERIC:20580; reactive part GMP residue (CHEBI:74269)
- 2 x formaldehyde: CHEBI:16842; formula CH2O, charge 0; SMILES C=O
- 2 x succinate [succinate(2−)]: CHEBI:30031; formula C4H4O4, charge -2; SMILES O=C([O-])CCC(=O)[O-]
- 2 x CO2 [carbon dioxide]: CHEBI:16526; formula CO2, charge 0; SMILES O=C=O
Reaction SMILES (left to right): *O[C@H]1[C@@H](O)[C@H](N2C=NC3=C2N=C(N(C)C)NC3=O)O[C@@H]1COP(*)(=O)[O-].O=C([O-])CCC(=O)C(=O)[O-].O=C([O-])CCC(=O)C(=O)[O-].O=O.O=O>>*O[C@H]1[C@@H](O)[C@H](N2C=NC3=C2N=C(N)NC3=O)O[C@@H]1COP(*)(=O)[O-].[H]C([H])=O.[H]C([H])=O.O=C([O-])CCC(=O)[O-].O=C([O-])CCC(=O)[O-].O=C=O.O=C=O
Status: approved, chemically balanced.

Enzymes curated in Swiss-Prot (3 proteins, 3 organisms):
- Homo sapiens (Human): ALKBH7, RNA demethylase ALKBH7, mitochondrial (Q9BT30; physiological direction left-to-right; experimental; PMID:34253897)
- Bos taurus (Bovine): ALKBH7, RNA demethylase ALKBH7, mitochondrial (Q2M2S8; physiological direction left-to-right; by similarity)
- Mus musculus (Mouse): Alkbh7, RNA demethylase ALKBH7, mitochondrial (Q9D6Z0; physiological direction left-to-right; by similarity)

Literature: PMID:34253897
